A compound

Properties
Formula: C27H44N4O18R2

Reactions
3-O-[N-Acetyl-beta-D-glucosaminyl-(1->4)-alpha-D-mannosyl]-L-threonyl-[protein] + UDP-N-acetyl-D-galactosamine <=> this compound + UDP (R10620, EC 2.4.1.313)
ATP + this compound <=> ADP + 3-O-[N-Acetyl-beta-D-galactosaminyl-(1->3)-N-acetyl-beta-D-glucosaminyl-(1->4)-alpha-D-(6-phospho)mannosyl]-L-threonyl-[protein] (R11400, EC 2.7.1.183)

The compound described above: 3-O-[N-Acetyl-beta-D-galactosaminyl-(1->3)-N-acetyl-beta-D-glucosaminyl-(1->4)-alpha-D-mannosyl]-L-threonyl-[protein]
KEGG compound C20734

Comment
Generic compound in reaction hierarchy

Cross-references
PubChem: 254741202
